Pathway: Steroid hormone biosynthesis
Organism: Peromyscus leucopus (White-footed mouse)

Class: Steroid hormone biosynthesis

Member: Steroid 17-alpha-hydroxylase/17,20 lyase, gene Cyp17a1, UniProt Q91Z85, EC 1.14.14.19, 1.14.14.32
  a C21-steroid + reduced [NADPH--hemoprotein reductase] + O2 => a 17alpha-hydroxy-C21-steroid + oxidized [NADPH--hemoprotein reductase] + H2O + H(+) [RHEA:65760]
  progesterone + reduced [NADPH--hemoprotein reductase] + O2 => 17alpha-hydroxyprogesterone + oxidized [NADPH--hemoprotein reductase] + H2O + H(+) [RHEA:46308]
  pregnenolone + reduced [NADPH--hemoprotein reductase] + O2 => 17alpha-hydroxypregnenolone + oxidized [NADPH--hemoprotein reductase] + H2O + H(+) [RHEA:50236]
  17alpha-hydroxyprogesterone + reduced [NADPH--hemoprotein reductase] + O2 => androst-4-ene-3,17-dione + acetate + oxidized [NADPH--hemoprotein reductase] + H2O + 2 H(+) [RHEA:14753]
  17alpha-hydroxyprogesterone + reduced [NADPH--hemoprotein reductase] + O2 => 16alpha,17alpha-dihydroxyprogesterone + oxidized [NADPH--hemoprotein reductase] + H2O + H(+) [RHEA:53216]
  16alpha,17alpha-dihydroxyprogesterone + reduced [NADPH--hemoprotein reductase] + O2 => 6beta,16alpha,17alpha-trihydroxyprogesterone + oxidized [NADPH--hemoprotein reductase] + H2O + H(+) [RHEA:53220]
  17alpha-hydroxypregnenolone + reduced [NADPH--hemoprotein reductase] + O2 => 3beta-hydroxyandrost-5-en-17-one + acetate + oxidized [NADPH--hemoprotein reductase] + H2O + 2 H(+) [RHEA:50244]
  16alpha,17alpha-dihydroxypregnenolone + reduced [NADPH--hemoprotein reductase] + O2 => 3beta,16alpha-dihydroxy-androst-5-en-17-one + acetate + oxidized [NADPH--hemoprotein reductase] + H2O + 2 H(+) [RHEA:53224]
  3beta-hydroxyandrost-5-en-17-one + reduced [NADPH--hemoprotein reductase] + O2 => 3beta,16alpha-dihydroxy-androst-5-en-17-one + oxidized [NADPH--hemoprotein reductase] + H2O + H(+) [RHEA:47220]
  androst-4-ene-3,17-dione + reduced [NADPH--hemoprotein reductase] + O2 => 16alpha-hydroxyandrost-4-ene-3,17-dione + oxidized [NADPH--hemoprotein reductase] + H2O + H(+) [RHEA:53228]
  Cofactors: heme
  Regulation: Regulated predominantly by intracellular cAMP levels. The 17,20-lyase activity is stimulated by cytochrome b5, which acts as an allosteric effector increasing the Vmax of the lyase activity.
  Location: Endoplasmic reticulum membrane. Microsome membrane
  Function: A cytochrome P450 monooxygenase involved in corticoid and androgen biosynthesis. Catalyzes 17-alpha hydroxylation of C21 steroids, which is common for both pathways. A second oxidative step, required only for androgen synthesis, involves an acyl-carbon cleavage. The 17-alpha hydroxy intermediates, as part of adrenal glucocorticoids biosynthesis pathway, are precursors of cortisol. Hydroxylates steroid hormones, pregnenolone and progesterone to form 17-alpha hydroxy metabolites, followed by the cleavage of the C17-C20 bond to form C19 steroids, dehydroepiandrosterone (DHEA) and androstenedione. Has 16-alpha hydroxylase activity. Catalyzes 16-alpha hydroxylation of 17-alpha hydroxy pregnenolone, followed by the cleavage of the C17-C20 bond to form 16-alpha-hydroxy DHEA. Also 16-alpha hydroxylates androgens, relevant for estriol synthesis. Mechanistically, uses molecular oxygen inserting one oxygen atom into a substrate, and reducing the second into a water molecule, with two electrons provided by NADPH via cytochrome P450 reductase (CPR; NADPH-ferrihemoprotein reductase).
  Evidence for the pathway: by similarity
